SIP5 (SGD:S000004748)
Organism: Saccharomyces cerevisiae S288C
Type: Gene Ontology causal activity model

Annotated activities:
- SIP5 acts in cellular response to glucose starvation [PMID 10628972]
- SIP5 has no recorded molecular function [GO_REF:0000015]
Other statements:
- SIP5 (located in cytoplasm) [PMID 22842922]